MNXR191575: reaction in the MetaNetX namespace

Reaction: myo-inositol (MNXM1105941) + Acceptor (MNXM8975) = a reduced two electron carrier (MNXM36) + scyllo-inosine (MNXM90317)
Not balanced or not checked.
Compounds:
- myo-inositol (MNXM1105941; chebi:17268), C6H12O6, charge 0, SMILES O[C@H]1[C@H](O)[C@@H](O)[C@H](O)[C@@H](O)[C@H]1O
- Acceptor (MNXM8975; keggC:C00028)
- a reduced two electron carrier (MNXM36; metacycM:Donor-H2), H4*, charge 0, SMILES [H][*]([H])([H])[H]
- scyllo-inosine (MNXM90317; chebi:50920), C6H10O6, charge 0, SMILES O=C1[C@H](O)[C@H](O)[C@@H](O)[C@H](O)[C@H]1O
EC numbers: 1.1.99

The same reaction in each source database:
- MetaCyc RXN-14128: myo-inositol + an oxidized electron carrier => 1-keto-D-chiro-inositol + a reduced two electron carrier
